Reaction: Cholesterol + Phosphatidylcholine <-> Cholesterol ester + 1-Acyl-sn-glycero-3-phosphocholine (SABIO-RK)

Homo sapiens: phosphatidylcholine---sterol O-acyltransferase (EC 2.3.1.43), LCAT (P04180). Source: Binding affinity and reactivity of lecithin cholesterol acyltransferase with native lipoproteins (PMID 10329423).
  - Cholesterol + Phosphatidylcholine => 1-Acyl-sn-glycero-3-phosphocholine + Cholesterol ester; tissue plasma; rate law Michaelis-Menten; pH 8, 37 °C; Vmax 2.639e-12 mol/s, Km(Cholesterol) 0.00097 M, Vmax/Km(Cholesterol) 2.722e-09 l s^-1, Kd(unknown compound) 4.6e-05 M
  - Phosphatidylcholine + Cholesterol => Cholesterol ester + 1-Acyl-sn-glycero-3-phosphocholine; tissue plasma; rate law Michaelis-Menten; pH 8, 37 °C; Vmax/Km(Cholesterol) 5.278e-10 l s^-1, Vmax 2.111e-13 mol/s, Km(Cholesterol) 0.0004 M, Kd(unknown compound) 2e-05 M
  - Cholesterol + Phosphatidylcholine => 1-Acyl-sn-glycero-3-phosphocholine + Cholesterol ester; tissue plasma; rate law Michaelis-Menten; pH 8, 37 °C; Vmax 6.389e-13 mol/s, Km(Cholesterol) 9.7e-05 M, Kd(unknown compound) 1.1e-05 M, Vmax/Km(Cholesterol) 6.667e-09 l s^-1
  - Cholesterol + Phosphatidylcholine => Cholesterol ester + 1-Acyl-sn-glycero-3-phosphocholine; tissue plasma; rate law Michaelis-Menten; pH 8, 37 °C; Vmax/Km(Cholesterol) 4.167e-08 l s^-1, Vmax 5.833e-12 mol/s, Kd(unknown compound) 9.4e-06 M, Km(Cholesterol) 0.00014 M
Homo sapiens: phosphatidylcholine---sterol O-acyltransferase (EC 2.3.1.43), LCAT (P04180). Source: Biochemical and compositional analyses of recombinant lecithin:cholesterol acyltransferase (LCAT) obtained from a hepatic source (PMID 10685026).
  - Phosphatidylcholine + Cholesterol => 1-Acyl-sn-glycero-3-phosphocholine + Cholesterol ester; recombinant; Vmax 7.667e-09 M s^-1, Vmax/Km(Cholesterol) 0.01342 s^-1, Km(Cholesterol) 5.7e-07 M
  - Cholesterol + Phosphatidylcholine => 1-Acyl-sn-glycero-3-phosphocholine + Cholesterol ester; recombinant; Vmax 7.194e-09 M s^-1, Km(Cholesterol) 8.3e-07 M, Vmax/Km(Cholesterol) 0.008672 s^-1
Homo sapiens: phosphatidylcholine---sterol O-acyltransferase (EC 2.3.1.43), LCAT (P04180). Source: Characterization of lecithin:cholesterol acyltransferase expressed in a human lung cell line (PMID 15249036).
  - Cholesterol + Phosphatidylcholine => Cholesterol ester + 1-Acyl-sn-glycero-3-phosphocholine; recombinant; 37 °C; Km(Cholesterol) 6e-07 M, Vmax/Km(Cholesterol) 2.783e+05 s^-1 g^-1, Vmax 0.1667 M s^-1 g^-1
Homo sapiens: phosphatidylcholine---sterol O-acyltransferase (EC 2.3.1.43), LCAT (P04180). Source: Characterization of recombinant human plasma lecithin: cholesterol acyltransferase (LCAT): N-linked carbohydrate structures and catalytic properties (PMID 9555945).
  - Cholesterol + Phosphatidylcholine => 1-Acyl-sn-glycero-3-phosphocholine + Cholesterol ester; tissue plasma; 37 °C; Km(Phosphatidylcholine) 7.44e-06 M
  - Cholesterol + Phosphatidylcholine => 1-Acyl-sn-glycero-3-phosphocholine + Cholesterol ester; tissue plasma; recombinant; 37 °C; Km(Phosphatidylcholine) 1.01e-05 M
  - Phosphatidylcholine + Cholesterol => 1-Acyl-sn-glycero-3-phosphocholine + Cholesterol ester; tissue plasma; recombinant; 37 °C; Km(Phosphatidylcholine) 2.05e-05 M
  - Cholesterol + Phosphatidylcholine => Cholesterol ester + 1-Acyl-sn-glycero-3-phosphocholine; tissue plasma; 37 °C; Km(Phosphatidylcholine) 6.66e-06 M
  - Cholesterol + Phosphatidylcholine => 1-Acyl-sn-glycero-3-phosphocholine + Cholesterol ester; tissue plasma; recombinant; 37 °C; Km(Phosphatidylcholine) 9.46e-06 M
  - Cholesterol + Phosphatidylcholine => Cholesterol ester + 1-Acyl-sn-glycero-3-phosphocholine; tissue plasma; recombinant; 37 °C; Km(Phosphatidylcholine) 1.95e-05 M